Pathway: tricarboxylic acid cycle
Organism: Reclinomonas americana

Class: Carbohydrate metabolism

Member: Succinate dehydrogenase cytochrome b560 subunit, gene SDH3, UniProt P80481
  Cofactors: heme
  Location: Mitochondrion inner membrane; Multi-pass membrane protein
  Function: Membrane-anchoring subunit of succinate dehydrogenase (SDH) that is involved in complex II of the mitochondrial electron transport chain and is responsible for transferring electrons from succinate to ubiquinone (coenzyme Q).
Member: Succinate dehydrogenase membrane anchor subunit, gene SDH4, UniProt P80482
  Cofactors: heme
  Location: Mitochondrion inner membrane; Multi-pass membrane protein
  Function: Membrane-anchoring subunit of succinate dehydrogenase (SDH).

Sub-pathway: fumarate from succinate (eukaryal route)
Step 1 of 1: Succinate dehydrogenase [ubiquinone] iron-sulfur subunit, gene SDH2, UniProt P80480, EC 1.3.5.1
  a quinone + succinate = fumarate + a quinol [RHEA:40523]
  Cofactors: [2Fe-2S] cluster, [3Fe-4S] cluster, [4Fe-4S] cluster
  Location: Mitochondrion inner membrane; Peripheral membrane protein; Matrix side
  Function: Iron-sulfur protein (IP) subunit of succinate dehydrogenase (SDH) that is involved in complex II of the mitochondrial electron transport chain and is responsible for transferring electrons from succinate to ubiquinone (coenzyme Q).
